One subsystem of OptFlux repository model iLB1027, a genome-scale metabolic model of an organism that the file does not name: 1 reaction.
The model file names no subsystems; reactions are grouped by the subsystem or pathway that their identifiers have in BiGG, VMH, KEGG or MetaCyc, so a group may be only a fragment of its pathway.

reaction | equation | compartment | EC | gene rule | PMID
Non-growth associated ATP maintenance | H2O + ATP -> H+ + ADP + Phosphate | chloroplast | 3.6.1.15, 3.6.1.3, 3.6.1.5 | - | -

Subsystem: Modeling: ATP maintenance